EC 6.3.4.5: argininosuccinate synthase (BRENDA) (part 4 of 4)
Reaction: ATP + L-citrulline + L-aspartate = AMP + diphosphate + 2-(Nomega-L-arginino)succinate

pH optimum:
- 6 (reaction of AMP + diphosphate + L-argininosuccinate); Bos taurus [Ratner 1973]
- 6-6.5 (reaction of AMP + diphosphate + L-argininosuccinate); Saccharomyces cerevisiae [Hilger 1979]
- 6.2-6.3 (reaction of AMP + diphosphate + L-argininosuccinate); Rattus norvegicus [Saheki 1977]
- 7.5 (assay at); Mus musculus, Daucus carota, Rhizophagus intraradices [Satoh 2006, Cruz 2007]
- 7.5-7.8 (reaction of ATP + citrulline + L-argininosuccinate); Saccharomyces cerevisiae [Hilger 1979]
- 7.8 (assay at); Homo sapiens, Mus musculus [Zhao 2008, Guerreiro 2009]
- 7.9; Pisum sativum [Shargool 1971]
- 8.4 (reaction of ATP + citrulline + L-Asp); Rattus norvegicus [Saheki 1977]
- 8.4-8.8; Rattus norvegicus [Saheki 1975]
- 8.5 (assay at); Thermus thermophilus [Goto 2003]
- 8.6 (reaction of ATP + citrulline + L-Asp, enzyme forms ASSI and ASSII); Rattus norvegicus [Takada 1979b]
- 8.7 (assay at); Pyrococcus furiosus, Saccharolobus solfataricus [Van de Casteele 1990]
- 8.7 (reaction of ATP + L-citulline + L-Asp); Bos taurus [Ratner 1973]

pH range:
- 5.5-7 (about 60% of maximal activity at pH 5.5 and 7); Saccharomyces cerevisiae [Hilger 1979]
- 6.5-8.5 (6.5: about 55% of maximal activity, 8.5: about 70% of maximal activity, reaction of ATP + citrulline + L-argininosuccinate); Saccharomyces cerevisiae [Hilger 1979]

Temperature optimum:
- 26 °C (assay at); Daucus carota, Rhizophagus intraradices [Cruz 2007]
- 37 °C (assay at); Mus musculus, Homo sapiens, Canis lupus familiaris [Shen 2003, Brasse-Lagnel 2006, Satoh 2006, Zhao 2008, Guerreiro 2009]
- 70 °C (assay at); Pyrococcus furiosus, Saccharolobus solfataricus [Van de Casteele 1990]

pI:
- 5.8 (calculated from amino acid sequence); Leishmania donovani [Lakhal-Naouar 2012]

Thermal stability:
- argininosuccinate stabilizes against heat treatment; Homo sapiens [Matsuda 1979]
- 45 °C (enzyme forms ASSI and II are stable, enzyme form ASSIII is very unstable); Rattus norvegicus [Takada 1979b]
- 50 °C (7 min, enzyme from normal liver and from patients with citrullinemia, in presence of 10 mM argininosuccinate, about 10% loss of activity); Homo sapiens [Matsuda 1979]
- 50 °C (7 min, enzyme from normal liver, in absence of argininosuccinate, about 65% loss of activity); Homo sapiens [Matsuda 1979]
- 50 °C (7 min, enzyme from patients with citrullinemia, in absence of argininosuccinate, 95% loss of activity); Homo sapiens [Matsuda 1979]

Stability:
- argininosuccinate stabilizes against heat treatment; Homo sapiens [Matsuda 1979]
- in presence of 5 mM argininosuccinate, the activities of the three forms of the enzyme are resistant to chymotrypsin; Rattus norvegicus [Takada 1979b]
- unstable during purification; Bos taurus [Ratner 1982]

Storage:
- -20°C, 0.05 M citrulline, 0.05 M Asp, or 0.01 M argininosuccinate, stable for more than 1 year; Rattus norvegicus [Saheki 1977]
- -20°C, stable for months; Saccharomyces cerevisiae [Hilger 1979]
- -70°C, stable for 3 months; Bos taurus [Rochovansky 1977]
- 0-4°C, without (NH4)2SO4, stable for about 2 weeks; Saccharomyces cerevisiae [Hilger 1979]
- quite stable frozen or as ammonium sulfate precipitate; Homo sapiens [O'Brien 1979]

Crystal structure:
- 3-dimensional structure of free enzyme and of complexes with intact ATP, adenylyl imidodiphosphate, arginine or succinate, hanging drop method; Thermus thermophilus [Goto 2002]
- crystal strucures in complex with intact ATP and with ATP and citrulline, hanging drop vapour-diffusion technique, X-ray analysis; Escherichia coli [Lemke 2002]
- purified recombinant ASS1 by hanging-drop method, 0.001 ml of protein solution containing 17 mg/ml protein in 500 mM NaCl, 2 mM TCEP, 30 mM HEPES, pH 7.5, 10 mM aspartate, and 10 mM citrulline, is mixed with 0.001 ml of reservoir solution containing 16% w/v PEG 3350, 0.15 M dl-malic acid pH 7.0, X-ray diffraction structure determination and analysis at 2.4-2.5 A resolution; Homo sapiens [Karlberg 2008]
- structures of enzyme complexed with intact ATP and substrates citrulline and aspartate, complexed with AMP and argininosuccinate, and complexed with AMP-PNP, arginine, aspartate and Mg2+, vapor diffusion method, X-ray analysis; Thermus thermophilus [Goto 2003]

Cloning:
- cloned in Escherichia coli; Agaricus bisporus [Wagemaker 2007]
- expressed as a C-terminal fusion protein with maltose-binding protein in Escherichia coli; Homo sapiens [Hao 2004]
- expressed in Escherichia coli BL21 (DE3) pLysS cells; Leishmania donovani [Lakhal-Naouar 2012]
- expression alone or together with FLAG-tagged HSCARG or with HSCARG siRNA in HeLa and HEK-293 cells, expression analysis, overview; Homo sapiens [Zhao 2008]
- expression analysis, the AS gene promoter contains a a near consensus PPARgamma response element, PPRE, overview; Bos taurus [Goodwin 2008]
- expression in Escherichia coli; Mus musculus, Homo sapiens [Prima 2011]
- expression in Escherichia coli as fusion protein with maltose binding protein; Rattus norvegicus [Yu 1995]
- expression in Escherichia coli BB101; Escherichia coli [Lemke 2002]
- expression in Escherichia coli BL21(DE3)pLysE; Thermus thermophilus [Goto 2003]
- expression of ASS1; Homo sapiens [Karlberg 2008]
- expression of the His-tagged enzyme in Escherichia coli; Bos taurus [Corbin 2008]
- overexpression in Escherichia coli; Thermus thermophilus [Goto 2002]
- the gene encoding argininosuccinate synthetase of Porphyra yezoensis is obtained by PCR using an expressed sequence tag clone as a template, and subcloned into the yeast expression vector pYES2. The gene is expressed when the vector harboring PyARG1 is introduced into an ARG1-deficient strain of Saccharomyces cerevisiae, which results in complementation of the mutant phenotype. The transformed cells survive on a selective medium lacking arginine, and transcripts of PyARG1 are detected by RT-PCR. A quantitative comparison shows that the rescued mutant cells grow in the selective liquid medium with a minor reduction in growth rate relative to wild-type cells; Neopyropia yezoensis [Endo 2006]

Purification:
- 3 enzyme forms ASSI, ASSII, and ASSIII; Rattus norvegicus [Takada 1979b]
- affinity chromatography; Homo sapiens, Mus musculus [Guerreiro 2009]
- analysis by native gel electrophoresis shows that argininosuccinate synthetase can bind bacterial lipopolysaccharide and lipid A; Mus musculus [Satoh 2006]
- argininosuccinate synthetase is purified from mouse liver. Livers are excised from 20 male mice (C3H/He strain, age 7-8 weeks) and homogenized in 100 mM Tris-HCl (pH 7.5) containing 1 mM citrulline and 1 mM aspartic acid. Homogenate is centrifuged. After salting-out with (NH4)2SO4. The sample is subjected to anion-exchange chromatography on DE-52. Concentrated samples are loaded on a column of Sephacryl S-300 HR. The collected first peak fractions are dialyzed and subjected to anion-exchange chromatography on UNO S-1; Mus musculus [Satoh 2006]
- Ni-NTA agarose column chromatography; Leishmania donovani [Lakhal-Naouar 2012]
- recombinant; Homo sapiens [Hao 2004]
- recombinant ASS1 by His affinity chromatography and gel filtration; Homo sapiens [Karlberg 2008]
- recombinant EAS; Escherichia coli [Lemke 2002]
- recombinant His-tagged enzyme from Escherichia coli by nickel affinty chromatography; Bos taurus [Corbin 2008]

Application:
- medicine (AS and GTP cyclohydrolase I are intimately associated with inflammatory arthritis, they may be important modulators of arthritis and may represent novel targets for modulation of disease activity); Mus musculus [Hukkanen 2003]
- medicine (a case of late-onset CTLN1 (citrullinemia) in a patient is described by biochemical analyses and ASS gene mutation confirmation. This is the first report of a Korean patient with late-onset CTLN1 confirmed by ASS gene mutation identification); Homo sapiens [Kim 2006]
- medicine (argininosuccinate synthase 1 is upregulated in primary human colorectal tumors and pharmacological inhibition or genetic ablation of ASS1 impairs colorectal cancer pathogenicity. ASS1 inhibition leads to reductions in the levels of oncogenic metabolite fumarate, leading to impairments in glycolytic metabolism that supports colorectal cancer cell pathogenicity); Homo sapiens [Bateman 2017]
- medicine (argininosuccinate synthase ASS1 is significantly downregulated in the urine of 30 depressed subjects while remaining unchanged in the plasma. ASS1 displays strong efficacy in distinguishing major depressive disorder subjects from healthy controls); Homo sapiens [Wu 2015]
- medicine (argininosuccinate synthase Ass contributes to ethanol plus Fas/CD95 agonistic antibody Jo2-mediated liver injury. NOS2 induction, 3-nitrotyrosine adducts formation and elevated nitrites, nitrates and S-nitrosothiols are higher in livers from wild-type mice than from Ass+/- mice); Mus musculus [Lu 2014]
- medicine (argininosuccinate synthetase is inhibited by endotoxin, implying that bacterial products might potentially regulate the arginine metabolism in the host and perturb NO synthesis); Mus musculus [Satoh 2006]
- medicine (citrulline-arginine recycling enzyme, intervention in the supply of arginine may represent a new therapeutic approach to the treatment of NO-mediated neurodegenerative damage in the brain); Mus musculus [Kawahara 2001]
- medicine (novel target for the therapy of hypertension-related disorders); Homo sapiens, Mus musculus [Guerreiro 2009]
- medicine (potential novel therapeutic strategies for ovarian cancer); Homo sapiens [Nicholson 2009]
- medicine (potential target in platinum sensitive tumours); Homo sapiens [Delage 2010]
- medicine (the downregulation of tumor necrosis factor-alpha is an added insult to endothelial function because of its important role in NO production and in endothelial viability); Bos taurus [Goodwin 2007]
- medicine (transient ischemia induces changes in nitric oxide synthase, argininosuccinate synthetase and argininsuccinate lyase co-expression in the rat striatal neurons. At 24 h after reperfusion in the animals with a longer survival and better motor-sensory performances there is an increase in these neuronal populations. It is hypothesized that the elevated expression of argininosuccinate synthetase and argininsuccinate lyase protects ischemic striatal neurons from tissue damages by maintaining a correct NO production); Rattus norvegicus [Bizzoco 2007]
- medicine (unclassified hepatocellular carcinomas display specific up-regulation of the arginine synthesis pathway associated with overexpression of argininosuccinate synthase (ASS1) and arginosuccinate lyase. All the unclassified hepatocellular carcinomas tested could be identified by ASS1 immunohistochemistry, and 64.7% of these carcinomas presented clinical bleeding manifestations. The significance of ASS1 also encompasses certain hemorrhagic cases, particularly inflammatory hepatocellular carcinomas); Homo sapiens [Henriet 2017]
- molecular biology (report in which the function of a Porphyra yezoensis gene has been directly demonstrated by the rescue of a Saccharomyces cerevisiae mutant. This technique may provide new opportunities for further investigations into the functions of various genes in Porphyra yezoensis and other macroalgal species); Neopyropia yezoensis [Endo 2006]

Names used:
- ARGG; Leishmania infantum [El Fadili 2009]
- argininosuccinate synthase; Bos taurus [Goodwin 2007]
- argininosuccinate synthase 1; Mus musculus [Miyamoto 2017]
- Argininosuccinate synthetase; Mus musculus, Homo sapiens, Canis lupus familiaris, Rattus norvegicus, Escherichia coli, Thermus thermophilus, Neopyropia yezoensis, Agaricus bisporus, Daucus carota, Rhizophagus intraradices, Leishmania infantum, Pyrococcus furiosus, Saccharolobus solfataricus [Shen 2003, Van Geldre 2002, Lemke 2002, Goto 2002, Goto 2003, Hukkanen 2003, Kawahara 2001, Hammermann 1998, Brasse-Lagnel 2006, Bizzoco 2007, Kim 2006, Satoh 2006, Endo 2006, Wagemaker 2007, Cruz 2007, Karlberg 2008, Guei 2008, Bowles 2008, Larovere 2009, Ibarra-Gonzalez 2010, El Fadili 2009, Engel 2009, Delage 2010, Guerreiro 2009, Nagasaka 2009]
- Argininosuccinate synthetase; further papers [Van de Casteele 1990]
- arininosuccinate synthetase; Homo sapiens [Nicholson 2009]
- AS; Mus musculus, Homo sapiens, Canis lupus familiaris, Escherichia coli, Rattus norvegicus [Shen 2003, Lemke 2002, Hukkanen 2003, Kawahara 2001]
- ASS; Thermus thermophilus, Rattus norvegicus, Homo sapiens, Agaricus bisporus, Mus musculus, Leishmania donovani, Protopterus annectens [Goto 2002, Goto 2003, Hammermann 1998, Brasse-Lagnel 2006, Bizzoco 2007, Wagemaker 2007, Karlberg 2008, Guei 2008, Bowles 2008, Guerreiro 2009, Nagasaka 2009, Lakhal-Naouar 2012, Lu 2014, Chng 2014]
- ASS1; Homo sapiens, Mus musculus [Engel 2009, Nicholson 2009, Delage 2010, Mun 2011, Bateman 2017, Lu 2014, Wu 2015, Henriet 2017, Miyamoto 2017]
- Citrulline-aspartate ligase; Homo sapiens [Karlberg 2008]
- EAS; Escherichia coli [Lemke 2002]
- PyARG1; Neopyropia yezoensis [Endo 2006]
- tAsS; Thermus thermophilus [Goto 2002, Goto 2003]

References:
[Shargool 1971] Shargool, P.D. Purification of argininosuccinate synthetase from cotyledons of germinating peas (1971), Phytochemistry, 10, 2029-2032.
[Ratner 1973] Ratner, S. Enzymes of arginine and urea synthesis (1973), Adv. Enzymol. Relat. Areas Mol. Biol., 39, 1-90.
[Saheki 1975] Saheki, T.; Kusumi, T.; Takada, S.; Katsunuma, T.; Katunuma, N. Crystallization and some properties of argininosuccinate synthetase from rat liver (1975), FEBS Lett., 58, 314-317.
[Saheki 1977] Saheki, T.; Kusumi, T.; Takada, S.; Katsunuma, T. Studies of rat liver argininosuccinate synthetase. I. Physicochemical, catalytic, and immunochemical properties (1977), J. Biochem., 81, 687-696.
[Rochovansky 1977] Rochovansky, O.; Kodowaki, H.; Ratner, S. Biosynthesis of urea. Molecular and regulatory properties of crystalline argininosuccinate synthetase (1977), J. Biol. Chem., 252, 5287-5294.
[Matsuda 1979] Matsuda, Y.; Tsuji, A.; Katunuma, N.; Hayashi, M.; Takahashi, Y. Studies on liver argininosuccinate synthetase in a patient with citrullinemia and in normal subjects (1979), J. Biochem., 85, 191-195.
[Hilger 1979] Hilger, F.; Simon, J.P.; Stalon, V. Yeast argininosuccinate synthetase. Purification, structural and kinetic properties (1979), Eur. J. Biochem., 94, 153-163.
[O'Brien 1979] O'Brien, W.E. Isolation and characterization of argininosuccinate synthetase from human liver (1979), Biochemistry, 18, 5353-5356.
[Takada 1979b] Takada, S.; Kusumi, T.; Saheki, T.; Tsuda, M.; Katsunuma, T. Studies of rat liver argininosuccinate synthetase. The presence of three forms, and their physicochemical, catalytic, and immunochemical properties (1979), J. Biochem., 86, 1353-1359.
[Ratner 1982] Ratner, S. Argininosuccinate synthetase of bovine liver: chemical and physical properties (1982), Proc. Natl. Acad. Sci. USA, 79, 5197-5199.
[Yu 1995] Yu, Y.; Terada, K.; Nagasaki, A.; Takiguchi, M.; Mori, M. Preparation of recombinant argininosuccinate synthetase and arguininosuccinate lyase: expression of the enzymes in rat tissues (1995), J. Biochem., 117, 952-957.
[Shen 2003] Shen, L.J.; Lin, W.C.; Beloussow, K.; Shen, W.C. Resistance to the anti-proliferative activity of recombinant arginine deiminase in cell culture correlates with the endogenous enzyme, argininosuccinate synthetase (2003), Cancer Lett., 191, 165-170.
[Van Geldre 2002] Van Geldre, L.A.; Timmermans, J.P.; Lefebvre, R.A. L-citrulline recycling by argininosuccinate synthetase and lyase in rat gastric fundus (2002), Eur. J. Pharmacol., 455, 149-160.
[Lemke 2002] Lemke, C.T.; Howell, P.L. Substrate induced conformational changes in argininosuccinate synthetase (2002), J. Biol. Chem., 277, 13074-13081.
[Goto 2002] Goto, M.; Nakajima, Y.; Hirotsu, K. Crystal structure of argininosuccinate synthetase from Thermus thermophilus HB8. Structural basis for the catalytic action (2002), J. Biol. Chem., 277, 15890-15896.
[Goto 2003] Goto, M.; Omi, R.; Miyahara, I.; Sugahara, M.; Hirotsu, K. Structures of argininosuccinate synthetase in enzyme-ATP substrates and enzyme-AMP product forms. Stereochemistry of the catalytic reaction (2003), J. Biol. Chem., 278, 22964-22971.
[Hukkanen 2003] Hukkanen, M.; Platts, L.A.M.; Haralambous, S.; Ainola, M.; Konttinen, Y.T.; Kollias, G.; Polak, J.M. Induction of inducible nitric oxide synthase, argininosuccinate synthase, and GTP cyclohydrolase I in arthritic joints of human tumor necrosis factor-alpha transgenic mice (2003), J. Rheumatol., 30, 652-659.
[Kawahara 2001] Kawahara, K.; Gotoh, T.; Oyadomari, S.; Kajizono, M.; Kuniyasu, A.; Ohsawa, K.; Imai, Y.; Kohsaka, S.; Nakayama, H.; Mori, M. Co-induction of argininosuccinate synthetase, cationic amino acid transporter-2, and nitric oxide synthase in activated murine microglial cells (2001), Mol. Brain Res., 90, 165-173.
[Hammermann 1998] Hammermann, R.; Bliesener, N.; Mossner, J.; Klasen, S.; Wiesinger, H.; Wessler, I.; Racke, K. Inability of rat alveolar macrophages to recycle L-citrulline to L-arginine despite induction of argininosuccinate synthetase mRNA and protein, and inhibition of nitric oxide synthesis by exogenous L-citrulline (1998), Naunyn Schmiedebergs Arch. Pharmacol., 358, 601-607.
[Hao 2004] Hao, G.; Xie, L.; Gross, S.S. Argininosuccinate synthetase is reversibly inactivated by S-nitrosylation in vitro and in vivo (2004), J. Biol. Chem., 279, 36192-36200.
[Goodwin 2007] Goodwin, B.L.; Pendleton, L.C.; Levy, M.M.; Solomonson, L.P.; Eichler, D.C. Tumor necrosis factor-alpha reduces argininosuccinate synthase expression and nitric oxide production in aortic endothelial cells (2007), Am. J. Physiol. Heart Circ. Physiol., 293, H1115-H1121.
[Brasse-Lagnel 2006] Brasse-Lagnel, C.; Lavoinne, A.; Fairand, A.; Vavasseur, K.; Deniel, N.; Husson, A. Biphasic effect of IL-1beta on the activity of argininosuccinate synthetase in Caco-2 cells. Involvement of nitric oxide production (2006), Biochimie, 88, 607-612.
[Bizzoco 2007] Bizzoco, E.; Vannucchi, M.G.; Faussone-Pellegrini, M.S. Transient ischemia increases neuronal nitric oxide synthase, argininosuccinate synthetase and argininosuccinate lyase co-expression in rat striatal neurons (2007), Exp. Neurol., 204, 252-259.
[Kim 2006] Kim, I.S.; Ki, C.S.; Kim, J.W.; Lee, M.; Jin, D.K.; Lee, S.Y. Characterization of late-onset citrullinemia 1 in a Korean patient: confirmation by argininosuccinate synthetase gene mutation analysis (2006), J. Biochem. Mol. Biol., 39, 400-405.
[Satoh 2006] Satoh, M.; Iwahori, T.; Sugawara, N.; Yamazaki, M. Liver argininosuccinate synthase binds to bacterial lipopolysaccharides and lipid A and inactivates their biological activities (2006), J. Endotoxin Res., 12, 21-38.
[Endo 2006] Endo, H.; Ootsuka, S.; Fukuda, S.; Kitade, Y.; Saga, N. Functional complementation of an arginine auxotrophic yeast mutant by an argininosuccinate synthetase from Porphyra yezoensis (Rhodophyta) (2006), J. Phycol., 42, 1066-1071.
[Wagemaker 2007] Wagemaker, M.J.; Eastwood, D.C.; van der Drift, C.; Jetten, M.S.; Burton, K.; Van Griensven, L.J.; Op den Camp, H.J. Argininosuccinate synthetase and argininosuccinate lyase: two ornithine cycle enzymes from Agaricus bisporus (2007), Mycol. Res., 111, 493-502.
[Cruz 2007] Cruz, C.; Egsgaard, H.; Trujillo, C.; Ambus, P.; Requena, N.; Martins-Loucao, M.A.; Jakobsen, I. Enzymatic evidence for the key role of arginine in nitrogen translocation by arbuscular mycorrhizal fungi (2007), Plant Physiol., 144, 782-792.
[Karlberg 2008] Karlberg, T.; Collins, R.; van den Berg, S.; Flores, A.; Hammarstroem, M.; Hoegbom, M.; Holmberg Schiavone, L.; Uppenberg, J. Structure of human argininosuccinate synthetase (2008), Acta Crystallogr. Sect. D, 64, 279-286.
[Goodwin 2008] Goodwin, B.L.; Corbin, K.D.; Pendleton, L.C.; Levy, M.M.; Solomonson, L.P.; Eichler, D.C. Troglitazone up-regulates vascular endothelial argininosuccinate synthase (2008), Biochem. Biophys. Res. Commun., 370, 254-258.
[Corbin 2008] Corbin, K.D.; Pendleton, L.C.; Solomonson, L.P.; Eichler, D.C. Phosphorylation of argininosuccinate synthase by protein kinase A (2008), Biochem. Biophys. Res. Commun., 377, 1042-1046.
[Guei 2008] Guei, T.R.; Liu, M.C.; Yang, C.P.; Su, T.S. Identification of a liver-specific cAMP response element in the human argininosuccinate synthetase gene (2008), Biochem. Biophys. Res. Commun., 377, 257-261.
[Bowles 2008] Bowles, T.L.; Kim, R.; Galante, J.; Parsons, C.M.; Virudachalam, S.; Kung, H.J.; Bold, R.J. Pancreatic cancer cell lines deficient in argininosuccinate synthetase are sensitive to arginine deprivation by arginine deiminase (2008), Int. J. Cancer, 123, 1950-1955.
[Zhao 2008] Zhao, Y.; Zhang, J.; Li, H.; Li, Y.; Ren, J.; Luo, M.; Zheng, X. An NADPH sensor protein (HSCARG) down-regulates nitric oxide synthesis by association with argininosuccinate synthetase and is essential for epithelial cell viability (2008), J. Biol. Chem., 283, 11004-11013.
[Larovere 2009] Larovere, L.E.; Angaroni, C.J.; Antonozzi, S.L.; Bezard, M.B.; Shimohama, M.; de Kremer, R.D. Citrullinemia type I, classical variant. Identification of ASS-p~G390R (c.1168G>A) mutation in families of a limited geographic area of Argentina: a possible population cluster (2009), Clin. Biochem., 42, 1166-1168.
[Ibarra-Gonzalez 2010] Ibarra-Gonzalez, I.; Fernandez-Lainez, C.; Vela-Amieva, M. Clinical and biochemical characteristics of patients with urea cycle disorders in a developing country (2010), Clin. Biochem., 43, 461-466.
[El Fadili 2009] El Fadili, K.; Drummelsmith, J.; Roy, G.; Jardim, A.; Ouellette, M. Down regulation of KMP-11 in Leishmania infantum axenic antimony resistant amastigotes as revealed by a proteomic screen (2009), Exp. Parasitol., 123, 51-57.
[Engel 2009] Engel, K.; Höhne, W.; Häberle, J. Mutations and polymorphisms in the human argininosuccinate synthetase (ASS1) gene (2009), Hum. Mutat., 30, 300-307.
[Nicholson 2009] Nicholson, L.J.; Smith, P.R.; Hiller, L.; Szlosarek, P.W.; Kimberley, C.; Sehouli, J.; Koensgen, D.; Mustea, A.; Schmid, P.; Crook, T. Epigenetic silencing of argininosuccinate synthetase confers resistance to platinum-induced cell death but collateral sensitivity to arginine auxotrophy in ovarian cancer (2009), Int. J. Cancer, 125, 1454-1463.
[Delage 2010] Delage, B.; Fennell, D.A.; Nicholson, L.; McNeish, I.; Lemoine, N.R.; Crook, T.; Szlosarek, P.W. Arginine deprivation and argininosuccinate synthetase expression in the treatment of cancer (2010), Int. J. Cancer, 126, 2762-2772.
[Guerreiro 2009] Guerreiro, J.R.; Lameu, C.; Oliveira, E.F.; Klitzke, C.F.; Melo, R.L.; Linares, E.; Augusto, O.; Fox, J.W.; Lebrun, I.; Serrano, S.M.; Camargo, A.C. Argininosuccinate synthetase is a functional target for a snake venom anti-hypertensive peptide: role in arginine and nitric oxide production (2009), J. Biol. Chem., 284, 20022-20033.
[Nagasaka 2009] Nagasaka, H.; Tsukahara, H.; Yorifuji, T.; Miida, T.; Murayama, K.; Tsuruoka, T.; Takatani, T.; Kanazawa, M.; Kobayashi, K.; Okano, Y.; Takayanagi, M. Evaluation of endogenous nitric oxide synthesis in congenital urea cycle enzyme defects (2009), Metab. Clin. Exp., 58, 278-282.
[Prima 2011] Prima, V.; Wang, A.; Molina, G.; Wang, K.K.; Svetlov, S.I. Inhibition of LPS toxicity by hepatic argininosuccinate synthase (ASS): Novel roles for ASS in innate immune responses to bacterial infection (2011), Int. Immunopharmacol., 11, 1180-1188.
[Mun 2011] Mun, G.I.; Kim, I.S.; Lee, B.H.; Boo, Y.C. Endothelial argininosuccinate synthetase 1 regulates nitric oxide production and monocyte adhesion under static and laminar shear stress conditions (2011), J. Biol. Chem., 286, 2536-2542.
[Van de Casteele 1990] Van de Casteele, M.; Demarez, M.; Legrain, C.; Glansdorff, N.; Pierard, A. Pathways of arginine biosynthesis in extreme thermophilic archaeo- and eubacteria (1990), J. Gen. Microbiol., 136, 1177-1183.
[Lakhal-Naouar 2012] Lakhal-Naouar, I.; Jardim, A.; Strasser, R.; Luo, S.; Kozakai, Y.; Nakhasi, H.L.; Duncan, R.C. Leishmania donovani argininosuccinate synthase is an active enzyme associated with parasite pathogenesis (2012), PLoS Negl. Trop. Dis., 6, e1849.
[Bateman 2017] Bateman, L.A.; Ku, W.M.; Heslin, M.J.; Contreras, C.M.; Skibola, C.F.; Nomura, D.K. Argininosuccinate synthase 1 is a metabolic regulator of colorectal cancer pathogenicity (2017), ACS Chem. Biol., 12, 905-911 .
[Lu 2014] Lu, Y.; Ward, S.; Nieto, N. Ethanol plus the Jo2 fas agonistic antibody-induced liver injury is attenuated in mice with partial ablation of argininosuccinate synthase (2014), Alcoholism, 38, 649-656 .
[Wu 2015] Wu, D.; Peng, Y.; Zhou, J.; Yang, Y.T.; Rao, C.L.; Bai, S.J.; Zhou, X.Y.; Chen, J.; Liao, L.; Liang, Z.H.; Yang, D.Y.; Xie, P. Identification and validation of argininosuccinate synthase as a candidate urinary biomarker for major depressive disorder (2015), Clin. Chim. Acta, 451, 142-148 .
[Henriet 2017] Henriet, E.; Abou Hammoud, A.; Dupuy, J.W.; Dartigues, B.; Ezzoukry, Z.; Dugot-Senant, N.; Leste-Lasserre, T.; Pallares-Lupon, N.; Nikolski, M.; Le Bail, B.; Blanc, J.F.; Balabaud, C.; Bioulac-Sage, P.; Raymond, A.A.; Saltel, F. Argininosuccinate synthase 1 (ASS1) A marker of unclassified hepatocellular adenoma and high bleeding risk (2017), Hepatology, 66, 2016-2028 .
[Chng 2014] Chng, Y.R.; Ong, J.L.; Ching, B.; Chen, X.L.; Wong, W.P.; Chew, S.F.; Ip, Y.K. Molecular characterization of argininosuccinate synthase and argininosuccinate lyase from the liver of the African lungfish Protopterus annectens, and their mRNA expression levels in the liver, kidney, brain and skeletal muscle during aestivation (2014), J. Comp. Physiol. B, 184, 835-853 .
[Miyamoto 2017] Miyamoto, T.; Lo, P.H.Y.; Saichi, N.; Ueda, K.; Hirata, M.; Tanikawa, C.; Matsuda, K. Argininosuccinate synthase 1 is an intrinsic Akt repressor transactivated by p53 (2017), Sci. Adv., 3, e1603204 .